Enzyme: Transferred to 6.3.5.5
EC 2.7.2.9
Class: Transferases > Transferring phosphorus-containing groups > Phosphotransferases with a carboxy group as acceptor

## Comment
- Transferred entry: carbamoyl-phosphate synthase (glutamine). Now EC 6.3.5.5, carbamoyl-phosphate synthase (glutamine-hydrolysing)

## History
- EC 2.7.2.9 created 1972, deleted 1978
